1-butyl-3-methylimidazolium nitrate
Danio rerio, Comparative Toxicogenomics Database, MeSH C522540

1-butyl-3-methylimidazolium nitrate results in decreased expression of mRNA:
- actn2b, adcy1b, gnb3a, gria3a, gria4a, grin1b, impg1b, nyx, pank2, ptprda, sema6cb, slc1a8a, syngap1b (PMID 37300850)

1-butyl-3-methylimidazolium nitrate results in increased expression of mRNA:
- acta2, apoa2, cdk8, col1a1a, col1a1b, cpa5, ela3l, LOC553296, mpz, prss1, rimkla (PMID 37300850)

Effects on cell and tissue processes:
- 1-butyl-3-methylimidazolium nitrate affects larval development, in Body Regions (PMID 37300850)
- [1-butyl-3-methylimidazolium nitrate affects larval development] which affects locomotion involved in locomotory behavior, in Body Regions (PMID 37300850)
- 1-butyl-3-methylimidazolium nitrate affects male gonad development, in Testis (PMID 37300850)
- 1-butyl-3-methylimidazolium nitrate affects oocyte development, in Oocytes (PMID 37300850)
- 1-butyl-3-methylimidazolium nitrate affects swimming behavior, in Body Regions (PMID 37300850)
